Network: AML1-EVI1 fusion to TGF-beta signaling pathway
KEGG network element N00106, Homo sapiens
Type: Variant

Definition:
AML1-EVI1 -| SMAD3 == SMAD4

Steps:
1. AML1-EVI1 (RUNX1*) inhibits SMAD3.
2. SMAD3 forms a complex with SMAD4.

Variants:
- 861v1 (AML1-EVI1)  AML1-EVI1 fusion

Genes:
- RUNX1; runt related transcription factor 1 (GeneID 861)
- SMAD3; SMAD family member 3 (GeneID 4088)
- SMAD4; SMAD family member 4 (GeneID 4089)

Network maps:
- Chronic myeloid leukemia (nt06276)
- TGFB signaling (cancer) (nt06218)

Pathways:
- Chronic myeloid leukemia (hsa05220)

Diseases:
- Chronic myeloid leukemia (H00004)

References:
- Mitani K. Molecular mechanisms of leukemogenesis by AML1/EVI-1. Oncogene 23:4263-9 (2004) doi:10.1038/sj.onc.1207777
- Kurokawa M et al. The t(3;21) fusion product, AML1/Evi-1, interacts with Smad3 and blocks transforming growth factor-beta-mediated growth inhibition of myeloid cells. Blood 92:4003-12 (1998) PMID:9834202
- Dong M and Blobe GC. Role of transforming growth factor-beta in hematologic malignancies. Blood 107:4589-96 (2006) doi:10.1182/blood-2005-10-4169
